Regulator: NADP(3-)
Type: small molecule
Organism: Homo sapiens
Identifier: CHEBI:58349

Targets:
1. NADP(3-) (small molecule) up-regulates the quantity of NADPH(4-) (small molecule) as its precursor. PMID 33064660, PMID 34775382